Poly-A-Tails (cpd27889) in ModelSEED biochemistry

formula C20H22N10O16P3R2, charge -3; SMILES *OP(=O)([O-])OC[C@H]1O[C@@H](n2cnc3c(N)ncnc32)[C@H](O)[C@@H]1OP(=O)([O-])OC[C@H]1O[C@@H](n2cnc3c(N)ncnc32)[C@H](O)[C@@H]1OP(=O)([O-])O*

Synonyms: a poly(A) tail

MetaCyc Poly-A-Tails

Consumed in:
- H2O + Poly-A-Tails <=> Oligonucleotides (rxn17836, EC 3.1.26.6)
- H2O + Poly-A-Tails <=> 3'-AMP (rxn17846, EC 3.1.27.8)
- H2O + Poly-A-Tails <=> 2 3'-AMP (rxn44012, EC 3.1.27.8)